yetL
Bacillus subtilis 168, DBTBS 4.1

Genes
Genes Synonyms Direction Genome position Function COG ID
yetL
- 789652..790155 COG1846K

Operon evidence: Genome analysis
Reference:

Promoters

Binding factor Regulation Location Absolute position Binding seq.(cis-element) Experimental evidence
YetL Negative -3:+31 790153..790185 GTCACAACGAATGTACGGGAGCTAATTGCGATG Hirooka K, et al. (2009): FT, GS, RG
SigA Promoter -50:+10 790174..790233 TCATCTCCAAGCCAAGTTGCGTTATGGTTTTCCCTCCTTTATAATCGTGTCACAACGAAT Hirooka K, et al. (2009): PE

Terminator

Terminator sequence Absolute position Position from stop codon Free energy [kcal/mol] Downstream of
CGTCTTTTCTTCTGCAGCCGGATACGCATCCGGCTGTTTTTTCTTTATGAC
              >>>>>>>>>    <<<<<<<<<
789587..789608
44..65
-16.9
yetL
